One subsystem of OptFlux repository model iAbaylyiV4, a genome-scale metabolic model of Acinetobacter baylyi ADP1: 1 reaction and 9 genes.
The model file names no subsystems; reactions are grouped by the subsystem or pathway that their identifiers have in BiGG, VMH, KEGG or MetaCyc, so a group may be only a fragment of its pathway.

reaction | equation | compartment | EC | gene rule | PMID
h(+)-transporting atp synthase | phosphate [cytosol] + 4 h+ [periplasm] + adp [cytosol] ⇌ 3 h+ [cytosol] + h2o [cytosol] + atp [cytosol] | several | - | ACIAD_RS00830 [ACIAD0178] and atpB [ACIAD0180] and atpE [ACIAD0182] and ACIAD_RS00845 [ACIAD0183] and ACIAD_RS00850 [ACIAD0184] and atpA [ACIAD0185] and atpG [ACIAD0186] and atpD [ACIAD0187] and ACIAD_RS00870 [ACIAD0188] | -

Subsystem: ATP biosynthesis